Benzoin (cpd01008) in ModelSEED biochemistry

formula C14H12O2, charge 0, mass 212.0; SMILES O=C(c1ccccc1)C(O)c1ccccc1; InChIKey ISAOCJYIOMOJEB-UHFFFAOYSA-N

Synonyms: 2-Hydroxy-1,2-diphenylethanone; 2-Hydroxy-2-phenylacetophenone; 2-hydroxy-1,2-diphenylethanone; Benzoin tincture; Benzoylphenylcarbinol; Hydroxy-2-phenyl acetophenone; PhCH(OH)COPh; PhCOCH(OH)Ph

KEGG C01408; ChEBI 17682

Consumed in:
- Benzoin <=> 2 Benzaldehyde (rxn00021, EC 4.1.2.38)
- NADP + Benzoin <=> NADPH + H+ + Benzil (rxn49726)